Palmitoylcardiolipin (B. subtilis) (cpd15791) in ModelSEED biochemistry

formula C73H140O17P2, charge -2, mass 1350.0

Formed in:
- 2 Phosphatidylglycerol dihexadecanoyl <=> Glycerol + Palmitoylcardiolipin (B. subtilis) (rxn10334)
Consumed in:
- 0.01816 phosphatidylethanolamine ditetradecanoyl + 0.07327 phosphatidylethanolamine dihexadecanoyl + 0.02483 phosphatidylethanolamine dioctadecanoyl + 0.005699 Phosphatidylglycerol ditetradecanoyl + 0.02308 Phosphatidylglycerol dihexadecanoyl + 0.007846 Phosphatidylglycerol dioctadecanoyl + 0.05369 Diisoheptadecanoylphosphatidylethanolamine + 0.1262 Dianteisoheptadecanoylphosphatidylethanolamine + 0.008684 Diisotetradecanoylphosphatidylethanolamine + 0.1459 Diisopentadecanoylphosphatidylethanolamine + 0.2473 Dianteisopentadecanoylphosphatidylethanolamine + 0.0341 Diisohexadecanoylphosphatidylethanolamine + 0.008709 Triglucosyl-1,2 dipalmitoylglycerol + 0.002095 Triglucosyl-1,2 dimyristoylglycerol + 0.003029 Triglucosyl-1,2 distearoylglycerol + 0.006468 Triglucosyl-1,2 diisoheptadecanoylglycerol + 0.0152 Triglucosyl-1,2 dianteisoheptadecanoylglycerol + 0.001002 Triglucosyl-1,2 diisotetradecanoylglycerol + 0.0171 Triglucosyl-1,2 diisopentadecanoylglycerol + 0.02897 Triglucosyl-1,2 dianteisopentadecanoylglycerol + 0.004053 Triglucosyl-1,2 diisohexadecanoylglycerol + 0.01694 Diisoheptadecanoylphosphatidylglycerol + 0.03982 Dianteisoheptadecanoylphosphatidylglycerol + 0.002726 Diisotetradecanoylphosphatidylglycerol + 0.04589 Diisopentadecanoylphosphatidylglycerol + 0.07776 Dianteisopentadecanoylphosphatidylglycerol + 0.01074 Diisohexadecanoylphosphatidylglycerol + 0.01447 Diglucosyl-1,2 dipalmitoylglycerol + 0.003517 Diglucosyl-1,2 dimyristoylglycerol + 0.004989 Diglucosyl-1,2 distearoylglycerol + 0.0107 Diglucosyl-1,2 diisoheptadecanoylglycerol + 0.02515 Diglucosyl-1,2 dianteisoheptadecanoylglycerol + 0.001682 Diglucosyl-1,2 diisotetradecanoylglycerol + 0.02855 Diglucosyl-1,2 diisopentadecanoylglycerol + 0.04838 Diglucosyl-1,2 dianteisopentadecanoylglycerol + 0.006735 Diglucosyl-1,2 diisohexadecanoylglycerol + 0.01119 Monoglucosyl-1,2 dipalmitoylglycerol + 0.00276 Monoglucosyl-1,2 dimyristoylglycerol + 0.003807 Monoglucosyl-1,2 distearoylglycerol + 0.008216 Monoglucosyl-1,2 diisoheptadecanoylglycerol + 0.01931 Monoglucosyl-1,2 dianteisoheptadecanoylglycerol + 0.00132 Monoglucosyl-1,2 diisotetradecanoylglycerol + 0.02224 Monoglucosyl-1,2 diisopentadecanoylglycerol + 0.03768 Monoglucosyl-1,2 dianteisopentadecanoylglycerol + 0.005208 Monoglucosyl-1,2 diisohexadecanoylglycerol + 0.002845 Palmitoyllysylphophatidylglycerol + 0.0006934 Myristoyllysylphophatidylglycerol + 0.0009777 Stearoyllysylphophatidylglycerol + 0.0021 Isoheptadecanoyllysylphophatidylglycerol + 0.004935 Anteisoheptadecanoyllysylphophatidylglycerol + 0.0003316 Isotetradecanoyllysylphophatidylglycerol + 0.005621 Isopentadecanoyllysylphophatidylglycerol + 0.009523 Anteisopentadecanoyllysylphophatidylglycerol + 0.001324 Isohexadecanoyllysylphophatidylglycerol + 0.0005977 Palmitoylcardiolipin (B. subtilis) + 0.0001484 Myristoylcardiolipin (B. subtilis) + 0.0002022 Stearoylcardiolipin (B. subtilis) + 0.0004375 Isoheptadecanoylcardiolipin (B. subtilis) + 0.001028 Anteisoheptadecanoylcardiolipin (B. subtilis) + 0.001192 Isopentadecanoylcardiolipin (B. subtilis) + 0.002019 Anteisopentadecanoylcardiolipin (B. subtilis) + 0.0002781 Isohexadecanoylcardiolipin (B. subtilis) <=> Lipid composition of B. subtilis (rxn10201)
- 6.06e-05 phosphatidylethanolamine ditetradecanoyl + 5.57e-05 phosphatidylethanolamine dihexadecanoyl + 5.15e-05 phosphatidylethanolamine dioctadecanoyl + 5.78e-05 Phosphatidylglycerol ditetradecanoyl + 5.33e-05 Phosphatidylglycerol dihexadecanoyl + 4.95e-05 Phosphatidylglycerol dioctadecanoyl + 5.35e-05 Diisoheptadecanoylphosphatidylethanolamine + 5.35e-05 Dianteisoheptadecanoylphosphatidylethanolamine + 6.06e-05 Diisotetradecanoylphosphatidylethanolamine + 5.8e-05 Diisopentadecanoylphosphatidylethanolamine + 5.8e-05 Dianteisopentadecanoylphosphatidylethanolamine + 5.57e-05 Diisohexadecanoylphosphatidylethanolamine + 5.14e-05 Diisoheptadecanoylphosphatidylglycerol + 5.14e-05 Dianteisoheptadecanoylphosphatidylglycerol + 5.78e-05 Diisotetradecanoylphosphatidylglycerol + 5.55e-05 Diisopentadecanoylphosphatidylglycerol + 5.55e-05 Dianteisopentadecanoylphosphatidylglycerol + 5.33e-05 Diisohexadecanoylphosphatidylglycerol + 2.85e-05 Palmitoylcardiolipin (B. subtilis) + 3.11e-05 Myristoylcardiolipin (B. subtilis) + 2.63e-05 Stearoylcardiolipin (B. subtilis) + 2.74e-05 Isoheptadecanoylcardiolipin (B. subtilis) + 2.74e-05 Anteisoheptadecanoylcardiolipin (B. subtilis) + 2.97e-05 Isopentadecanoylcardiolipin (B. subtilis) + 2.97e-05 Anteisopentadecanoylcardiolipin (B. subtilis) + 2.85e-05 Isohexadecanoylcardiolipin (B. subtilis) <=> Generic lipid content (rxn11921)
- 0.0002469 Palmitoylcardiolipin (B. subtilis) + 0.0002693 Myristoylcardiolipin (B. subtilis) + 0.000228 Stearoylcardiolipin (B. subtilis) <=> Unbranched cardiolipin (rxn12462)
- 0.0115188 Phosphatidylglycerol ditetradecanoyl + 0.0466491 Phosphatidylglycerol dihexadecanoyl + 0.0158583 Phosphatidylglycerol dioctadecanoyl + 0.0176025 Triglucosyl-1,2 dipalmitoylglycerol + 0.00423439 Triglucosyl-1,2 dimyristoylglycerol + 0.00612218 Triglucosyl-1,2 distearoylglycerol + 0.0130731 Triglucosyl-1,2 diisoheptadecanoylglycerol + 0.0307221 Triglucosyl-1,2 dianteisoheptadecanoylglycerol + 0.00202523 Triglucosyl-1,2 diisotetradecanoylglycerol + 0.0345623 Triglucosyl-1,2 diisopentadecanoylglycerol + 0.0585539 Triglucosyl-1,2 dianteisopentadecanoylglycerol + 0.00819188 Triglucosyl-1,2 diisohexadecanoylglycerol + 0.0342389 Diisoheptadecanoylphosphatidylglycerol + 0.0804838 Dianteisoheptadecanoylphosphatidylglycerol + 0.00550976 Diisotetradecanoylphosphatidylglycerol + 0.0927524 Diisopentadecanoylphosphatidylglycerol + 0.157168 Dianteisopentadecanoylphosphatidylglycerol + 0.0217076 Diisohexadecanoylphosphatidylglycerol + 0.0292466 Diglucosyl-1,2 dipalmitoylglycerol + 0.00710852 Diglucosyl-1,2 dimyristoylglycerol + 0.0100837 Diglucosyl-1,2 distearoylglycerol + 0.0216267 Diglucosyl-1,2 diisoheptadecanoylglycerol + 0.0508329 Diglucosyl-1,2 dianteisoheptadecanoylglycerol + 0.00339964 Diglucosyl-1,2 diisotetradecanoylglycerol + 0.057705 Diglucosyl-1,2 diisopentadecanoylglycerol + 0.0977851 Diglucosyl-1,2 dianteisopentadecanoylglycerol + 0.0136127 Diglucosyl-1,2 diisohexadecanoylglycerol + 0.0226171 Monoglucosyl-1,2 dipalmitoylglycerol + 0.00557848 Monoglucosyl-1,2 dimyristoylglycerol + 0.00769467 Monoglucosyl-1,2 distearoylglycerol + 0.0166061 Monoglucosyl-1,2 diisoheptadecanoylglycerol + 0.0390292 Monoglucosyl-1,2 dianteisoheptadecanoylglycerol + 0.00266797 Monoglucosyl-1,2 diisotetradecanoylglycerol + 0.0449513 Monoglucosyl-1,2 diisopentadecanoylglycerol + 0.0761584 Monoglucosyl-1,2 dianteisopentadecanoylglycerol + 0.0105264 Monoglucosyl-1,2 diisohexadecanoylglycerol + 0.00575028 Palmitoyllysylphophatidylglycerol + 0.00140149 Myristoyllysylphophatidylglycerol + 0.00197612 Stearoyllysylphophatidylglycerol + 0.0042445 Isoheptadecanoyllysylphophatidylglycerol + 0.00997457 Anteisoheptadecanoyllysylphophatidylglycerol + 0.000670226 Isotetradecanoyllysylphophatidylglycerol + 0.0113611 Isopentadecanoyllysylphophatidylglycerol + 0.0192478 Anteisopentadecanoyllysylphophatidylglycerol + 0.00267606 Isohexadecanoyllysylphophatidylglycerol + 0.00120806 Palmitoylcardiolipin (B. subtilis) + 0.000299945 Myristoylcardiolipin (B. subtilis) + 0.000408685 Stearoylcardiolipin (B. subtilis) + 0.00088427 Isoheptadecanoylcardiolipin (B. subtilis) + 0.00207778 Anteisoheptadecanoylcardiolipin (B. subtilis) + 0.00240926 Isopentadecanoylcardiolipin (B. subtilis) + 0.00408078 Anteisopentadecanoylcardiolipin (B. subtilis) + 0.000562093 Isohexadecanoylcardiolipin (B. subtilis) <=> Lipid composition of B. subtilis (rxn13568)